Ltb4r2, leukotriene B4 receptor 2 (Mus musculus)

Lipid-related gene in the LIPID MAPS Proteome Database (LMP001606). Gene ID 57260. UniProt Q9JJL9.

Synonyms: 5830462O07Rik; BLT2; LTB4-R 2; LTB4-R-2; LTB4-R2
Map Location: 14 14 C1
Function: Low-affinity receptor for leukotrienes including leukotriene B4. Mediates chemotaxis of granulocytes and macrophages. The response is mediated via G-proteins that activate a phosphatidylinositol-calcium second messenger system (By similarity). {ECO:0000250}.
Similarity: Belongs to the G-protein coupled receptor 1 family. {ECO:0000255 PROSITE-ProRule:PRU00521}.
Subcellular Location: Cell membrane; Multi-pass membrane protein.
KEGG pathways: Calcium signaling pathway
Reactome pathways: Leukotriene receptors
GO function: leukotriene B4 receptor activity (IDA)
GO process: keratinocyte migration (IDA); signal transduction (IDA)
GO component: integral component of membrane (IEA); membrane (IDA); plasma membrane (IEA)
Domains: G protein-coupled receptor, rhodopsin-like; GPCR, rhodopsin-like, 7TM; Leukotriene B4 receptor; Leukotriene B4 type 2 receptor